Pathway: L-lysine biosynthesis via DAP pathway
Organism: Geobacillus sp. (strain WCH70)

Class: Amino-acid biosynthesis

Sub-pathway: LL-2,6-diaminopimelate from (S)-tetrahydrodipicolinate (acetylase route)
Step 1 of 3: 2,3,4,5-tetrahydropyridine-2,6-dicarboxylate N-acetyltransferase, gene dapH (GWCH70_0944), UniProt C5D826, EC 2.3.1.89
  (S)-2,3,4,5-tetrahydrodipicolinate + acetyl-CoA + H2O = L-2-acetamido-6-oxoheptanedioate + CoA [RHEA:13085]
  Evidence for the pathway: by sequence model
Step 3 of 3: N-acetyldiaminopimelate deacetylase, gene GWCH70_0945, UniProt C5D827, EC 3.5.1.47
  N-acetyl-(2S,6S)-2,6-diaminopimelate + H2O = (2S,6S)-2,6-diaminopimelate + acetate [RHEA:20405]
  Evidence for the pathway: by sequence model

Sub-pathway: DL-2,6-diaminopimelate from LL-2,6-diaminopimelate
Step 1 of 1: Diaminopimelate epimerase, gene dapF (GWCH70_2888), UniProt C5D729, EC 5.1.1.7
  (2S,6S)-2,6-diaminopimelate = meso-2,6-diaminopimelate [RHEA:15393]
  Location: Cytoplasm
  Evidence for the pathway: by sequence model
